TSPAN3
Organism: Homo sapiens
Identifier: O60637
Protein name: Tetraspanin-3

Regulation collected from pathway and interaction resources:
AR (Androgen receptor) regulates transcription of TSPAN3 [HTRIdb; PMID 20610535]
microRNAs without a cited paper, each targets the mRNA of TSPAN3: hsa-miR-197 [miR2Disease]
Binding partners, no direction known: EWSR1 [HPRD, SPIKE; PMID 16189514, 16713569]

Intercellular roles and location: adhesion, cell adhesion, cell surface, intracellular, plasma membrane, transmembrane